Organism: Pseudomonas aeruginosa PAO1
Location: Cytoplasmic
General function: oxidation-reduction process, metabolic process
Specific function: oxidoreductase activity, acting on the CH-CH group of donors, acyl-CoA dehydrogenase activity, flavin adenine dinucleotide binding

Reactions:
a 2,3,4-saturated fatty acyl CoA + an oxidized electron-transfer flavoprotein + H + => a trans-2-enoyl-CoA + a reduced electron-transfer flavoprotein
a 2,3,4-saturated fatty acyl CoA + an oxidized electron-transfer flavoprotein + H+ => a trans-2-enoyl-CoA + a reduced electron-transfer flavoprotein

Gene Ontology:
Function: oxidoreductase activity, acting on the CH-CH group of donors; acyl-CoA dehydrogenase activity; flavin adenine dinucleotide binding
Process: oxidation-reduction process; metabolic process

Protein: probable acyl-CoA dehydrogenase (PA1187); also called lcaD